Reaction: UDP-D-glucose + 1,2-Diacyl-3-O-(alpha-D-glucopyranosyl)-sn-glycerol <-> UDP + Glc-alpha1->2Glc-alpha1->3acyl2Gro (SABIO-RK)